CTC3, Reductase (MITE MITE0000464; uniprot A0A1B7YD80, genpept OBR09778.1)

Organism: Colletotrichum higginsianum IMI 349063
Cluster: Colletochlorin A, Colletorin A, Colletochlorin B, Colletochlorin D (MIBiG BGC0002812)
NRPS-like carboxylic acid reductase

Reaction 1: reduction. Converts Colletorin D acid into Colletorin D
  CC(C)=CCc1c(O)cc(C)c(C(=O)O)c1O => CC(C)=CCc1c(O)cc(C)c(C=O)c1O [intermediate]
  reaction SMARTS: CC(C)=CCc1c(O)cc(C)c(C(=O)O)c1O>>CC(C)=CCc1c(O)cc(C)c(C=O)c1O
  evidence: Heterologous expression; doi:10.1016/j.ymben.2023.10.002

References: doi:10.1016/j.ymben.2023.10.002